Organism: Homo sapiens

Steps (the source gives no order; links and order are inferred where one step's product is used by another):

Reaction 1
MAP4K2 → MAP4K2 {active}
Catalyst: cdc42 {active}
Next: step 3

Reaction 2
MAP4K2 → MAP4K2 {active}
Catalyst: RAC1 {active}
Next: step 3

Reaction 3
MEKK1 (MAP3K1) → MEKK1 (MAP3K1) {active}
Catalyst: MAP4K2 {active}
Next: step 4

Reaction 4
JNK (MAPK8) → JNK (MAPK8) {active} [cytoplasm]
Catalyst: MEKK1 (MAP3K1) {active}
Next: step 5

Reaction 5: Transport
JNK (MAPK8) {active} [cytoplasm] → JNK (MAPK8) {active} [nucleus]
Next: step 6

Reaction 6
TCF (HNF1A) → TCF (HNF1A) {active}
Location: nucleus
Catalyst: JNK (MAPK8) {active}
Next: step 19

Reaction 7
RAF1 → RAF1 {active}
Catalyst: RAS (HRAS) {active}
Next: step 8

Reaction 8
MEK2 (MAP2K2) + MEK1 (MAP2K1) → MEK1 (MAP2K1) {active} + MEK2 (MAP2K2) {active}
Catalyst: RAF1 {active}
Next: step 9

Reaction 9
ERK1 (MAPK3) + ERK2 (MAPK1) → ERK1 (MAPK3) {active} [cytoplasm] + ERK2 (MAPK1) {active} [cytoplasm]
Catalyst: MEK1 (MAP2K1) {active} | MEK2 (MAP2K2) {active}
Next: step 10

Reaction 10: Transport
ERK1 (MAPK3) {active} [cytoplasm] + ERK2 (MAPK1) {active} [cytoplasm] → ERK2 (MAPK1) {active} [nucleus] + ERK1 (MAPK3) {active} [nucleus]
Next: step 11, step 12

Reaction 11
TCF (HNF1A) → TCF (HNF1A) {active}
Location: nucleus
Catalyst: ERK1 (MAPK3) {active}
Next: step 19

Reaction 12
TCF (HNF1A) → TCF (HNF1A) {active}
Location: nucleus
Catalyst: ERK2 (MAPK1) {active}
Next: step 19

Reaction 13
ROCK1 → ROCK1 {active}
Catalyst: ARHA (RHOA) {active}
Next: step 14

Reaction 14
LIM KINASE (LIMK1) → LIM KINASE (LIMK1) {active}
Catalyst: ROCK1 {active}
Next: step 15

Reaction 15: Complex assembly
Actin/MAL → MAL [cytoplasm] + Actin (ACTA1)
Catalyst: LIM KINASE (LIMK1) {active}
Where:
  Actin/MAL = complex of MAL, Actin (ACTA1)
Next: step 18

Reaction 16
mDIA (DIAPH1) → mDIA (DIAPH1) {active}
Catalyst: ARHA (RHOA) {active}
Next: step 17

Reaction 17: Complex assembly
Actin/MAL → MAL [cytoplasm] + Actin (ACTA1)
Catalyst: mDIA (DIAPH1) {active}
Next: step 18

Reaction 18: Transport
MAL [cytoplasm] → MAL [nucleus]
Next: step 19

Reaction 19: Complex assembly
2 SRF [nucleus] + MAL [nucleus] + TCF (HNF1A) {active} [nucleus] → TCF/MAL/SRF/SRF
Where:
  TCF/MAL/SRF/SRF = complex of TCF (HNF1A) {active}, MAL, 2 SRF
Next: step 20

Reaction 20: Gene expression
Activators (+): TCF/MAL/SRF/SRF

Genes (19): ACTA1, CDC42, DIAPH1, HNF1A, HRAS, LIMK1, MAL, MAP2K1, MAP2K2, MAP3K1, MAP4K2, MAPK1, MAPK3, MAPK8, RAC1, RAF1, RHOA, ROCK1, SRF

Pathway: role of mal in rho-mediated activation of srf
BioCarta (as imported by the Pathway Interaction Database) malpathway